Microplastics indirectly affect macrophages by disrupting gut microbiota
Mitigating microplastic-induced organ Damage: Mechanistic insights from the microplastic-macrophage axes. Yinxing Cui, et al. Redox Biol. 2025 Jul;84(NA). PMC12150179, F3

Microplastics indirectly affect macrophages by disrupting gut microbiota. Microplastics disrupt gut microbiota and increase intestinal permeability, facilitating the entry of bacteria and their metabolites into the body. This dysbiosis leads to LPS activation of macrophage TLR4, inducing HIF-1α expression, which triggers aerobic glycolysis and promotes a pro-inflammatory macrophage phenotype. Additionally, it activates the TLR4/NF-κB signaling pathway, leading to the release of inflammatory cytokines

Possible Homo sapiens genes, matched automatically to the figure's text: TLR4, CCL2, MT-CO2
